Complex: Jam4-Lnx1-Numb complex
Organism: Mus musculus
Source: CORUM 5.0

Subunits:
Igsf5
Lnx1
Numb